# High-throughput cluster 194
Organism: Saccharomyces cerevisiae S288C
Source: YHTP2008, clusters from affinity purification and mass spectrometry

Subunits:
1. CDC25
2. MDS3
3. YBR225W